Class: protein

Ligands:
Approved drug: ofloxacin (inhibitor; pIC50 5.5; escherichia coli; PMID 11408214)
LEI-800 (inhibitor; pIC50 7.5; escherichia coli; PMID 38898213)

Target: DNA gyrase subunit A
Family: Bacterial protein targets